MNXR162212: Phospholipase D (16:1(9Z)/18:0) (phosphatidylethanolamine)

Reaction: 1-9-hexadecenoyl-2-octadecanoyl-sn-glycerol-3-phosphate (MNXM1093535) + ethanolamine (MNXM218) = Phosphatidylethanolamine(16:1(9Z)/18:0) (MNXM1093857) + H2O (WATER)
Not balanced or not checked.
Compounds:
- 1-9-hexadecenoyl-2-octadecanoyl-sn-glycerol-3-phosphate (MNXM1093535; biggM:pa1619Z180)
- ethanolamine (MNXM218; chebi:57603), C2H8NO, charge 1, SMILES [NH3+]CCO
- Phosphatidylethanolamine(16:1(9Z)/18:0) (MNXM1093857; biggM:pe1619Z180)
- H2O (WATER; mnx:WATER), H2O, charge 0, SMILES [H]O[H]

The same reaction in each source database:
- BiGG PLDPE_HDE_STC_c (Phospholipase D (16:1(9Z)/18:0) (phosphatidylethanolamine)): Ethanolamine + H+ + 1-9-hexadecenoyl-2-octadecanoyl-sn-glycerol-3-phosphate = H2O H2O + Phosphatidylethanolamine(16:1(9Z)/18:0)
